Candidate Homo sapiens genes, from OCR of the figure and alias matching: RASA1, RGS6, IDH1, IDH2, GNB1, PAFAH1B1, YWHAE, SF3B1, TET2, ASXL1, GATA3, TCF23

Caption: Scheme for down-regulation of MEP pathway in Arabidopsis by insect herbivory. Herbivory decreases photosynthesis and triggers an increase in ROS accumulation. Among ROS, 1O2 then converts β-carotene to the oxidation product βCC. In turn, βCC inhibits DXS, the rate-controlling enzyme of the MEP pathway. In previous work, the end products of the pathway, IDP and DMADP, have also been shown to inhibit DXS activity (). In addition to down-regulating the MEP pathway, which is involved in growth and development, βCC also triggers increased defense against herbivores. Moreover, the ROS induced by herbivory also induces another defense response via the MEP pathway. ROS stimulate a build-up of the intermediate MEcDP due to inhibition of the ROS-sensitive enzyme immediately following. The accumulated MEcDP is then transported out of the chloroplast and into the nucleus where it has been shown to stimulate the expression of defense genes (). Black solid arrows indicate metabolic conversions. Blue dashed lines indicate regulatory effects, positive with an arrowhead and negative with an inhibition bar. Intermediates: DMADP, dimethylallyl diphosphate; DXP, 1-deoxy-D-xylulose 5-phosphate; GAP, D-glyceraldehyde 3-phosphate; HMBDP, 1-hydroxy-2-methyl-2-(E)-butenyl 4-diphosphate; IDP, isopentenyl diphosphate; MEcDP, 2-C-methyl-D-erythritol-2,4-cyclodiphosphate; and Pyr, pyruvate. Enzymes: DXS, DXP synthase; HDR, HMBDP reductase; HDS, HMBDP synthase; and MDS, MEcDP synthase.
Paper: Negative regulation of plastidial isoprenoid pathway by herbivore-induced β-cyclocitral in Arabidopsis thaliana. Sirsha Mitra, et al. Proc Natl Acad Sci U S A. 2021 Mar 9;118(10):e2008747118. PMC7958287, F9
Pathway figure: Negative regulation of plastidial isoprenoid pathway by herbivore-induced Beta-cyclocitral in Arabidopsis thaliana
